Text mining of the figure suggests these Homo sapiens genes: PTEN, TSC1, RHEB, TSC2

Caption: The activation of p53 in response to a lack of nutrient signals results in the enhanced transcription of Pten, TSC2 and AMPK (beta subunit), to block the functioning of the IGF-1/mTor pathways in transformed cells. This leads to a decrease in cell growth, which also mediates an inhibition of proliferation through p53 activation. Under conditions of glucose starvation, inactive TORC-1 (OFF) starts the process of autophagy, while under ample glucose conditions active TORC-1 (ON) phosphorylates its substrates leading to the regulation of translation promoting cell growth and division. Abbreviations: AMPK, AMP activated protein kinase; FOXO, Forkhead Box O; mTOR, mammalian target of rapamycin; mTORC, mammalian target of rapamycin complex; PI3K, phosphatidylinositol-3 kinase; PIP3, phosphatidylinositol 3,4,5-trisphosphate; PTEN, phosphatase and tensin homologue; Rheb, Ras homolog enriched in brain; S6K, ribosomal protein S6 kinase; TSC1, TSC2, tuberosclerosis complex.
Paper: The Interfaces Between Signal Transduction Pathways: IGF-1/mTor, p53 and the Parkinson Disease Pathway. Arnold J. Levine, et al. Oncotarget. 2012 Nov;3(11):1301-1307. PMC3717794, Figure 1
Pathway figure: Interfaces Between Signal Transduction Pathways: IGF-1/mTor, p53 and the Parkinson Disease Pathway
